Nonsplicing roles of the SF3b complex
The SF3b complex: splicing and beyond. Chengfu Sun. Cell Mol Life Sci. 2020;77(18):3583-3595. PMC7452928, F3

Nonsplicing roles of the SF3b complex. The SF3b complex and its components participate in various molecular and cellular events that are beyond its canonical role in splicing. These events are sorted as either U2-dependent (labeled with circled numbers, ② for the 3′-end processing of histone pre-mRNA [], ③ for PcG-mediated Hox gene repression [] and ④ for the inhibition of AAV vector transduction []) or U2-independent (⑤ for novel mRNA export pathway mediated by THO []) for the SF3b complex in the nucleus. SF3b components are also engaged in several biological events that occur in different cellular compartments (⑥ for SF3b3 and SF3b5 containing the SAGA complex [, , ], ⑦ for SF3b1 containing the B-WICH complex [], ⑧ for SF3b3 containing CRLs [, ], ⑨ for the SF3b4-p180 complex in ER translational control [], and ⑩ for the SF3b3-Mincle-mediated inflammatory response in necrotic cells []). The splicing pathway of the SF3b complex (labeled with ①) is also depicted for completeness and comparison

Automatic matches of the figure's words to Homo sapiens gene names (unchecked): WIPF2, H1-0, H1-1, H1-2, H1-3, H1-4, H1-5, H1-6, H1-7, H1-8, H1-10, H2AB1, H2AJ, H2AZ2, H2AX, MACROH2A1, MACROH2A2, H2AZ1, H2AC1, H2AC6, H2AC7, H2AC12, H2AC14, H2AC21, H2AC20, H2AC25, H2BC1, H2BC3, H2BC5, H2BC9, H2BC11, H2BC12, H2BC13, H2BC14, H2BC15, H2BC17, H2BC18, H2BC19P, H2BC20P, H2BC21, H2BC26, H2BC12L, H2BW2, H2BW1, H3-4, H3-5, H4C7, LSM2, AAVS1, CLEC4E, POLA1, RRBP1, EIF3A, CD109
